Organism: Homo sapiens

Subunits:
DNA polymerase alpha catalytic subunit (POLA1, UniProt P09884), EC 2.7.7.7. Plays an essential role in the initiation of DNA replication. During the S phase of the cell cycle, the DNA polymerase alpha complex (composed of a catalytic subunit POLA1/p180, a regulatory subunit POLA2/p70 and two primase subunits PRIM1/p49 and PRIM2/p58) is recruited to DNA at the replicative forks via direct interactions with MCM10 and WDHD1. The primase subunit of the polymerase alpha complex initiates DNA synthesis by oligomerising short RNA primers on both leading and lagging strands. These primers are initially extended by the polymerase alpha catalytic subunit and subsequently transferred to polymerase delta and polymerase epsilon for processive synthesis on the lagging and leading strand, respectively. The reason this transfer occurs is because the polymerase alpha has limited processivity and lacks intrinsic 3' exonuclease activity for proofreading error, and therefore is not well suited for replicating long complexes.
DNA polymerase subunit alpha B (POLA2, UniProt Q14181). May play an essential role at the early stage of chromosomal DNA replication by coupling the polymerase alpha/primase complex to the cellular replication machinery
DNA primase small subunit (PRIM1, UniProt P49642), EC 2.7.7.-. DNA primase is the polymerase that synthesizes small RNA primers for the Okazaki fragments made during discontinuous DNA replication.
DNA primase large subunit (PRIM2, UniProt P49643), EC 2.7.7.-. DNA primase is the polymerase that synthesizes small RNA primers for the Okazaki fragments made during discontinuous DNA replication.

Enzyme or complex: DNA polymerase alpha-primase complex